A compound

## Properties
- Formula: C11H17NO8
- Exact mass: 291.0954
- Mol weight: 291.25

The compound described above: Sarmentosin epoxide
KEGG compound C08341

## Cross-references
- CAS: 81907-02-0
- PubChem: 10539
- ChEBI: 9034
- KNApSAcK: C00001456
- J-GLOBAL: J2.765.666H
